Corynebacterium tuberculostearicum strain DSM 44922 (BioModels MODEL2407310001): D-Alanine metabolism
Organism: Corynebacterium tuberculostearicum
2 reactions and 3 genes.
The model assigns no subsystems; reactions are grouped by the KEGG pathway of their KEGG reaction, so a group may be only a fragment of its pathway.

1. Alanine racemase (ALAR), EC 5.1.1.1
   L-Alanine ⇌ D-Alanine  (cytosol)
   Genes: WP_179386715.1 or WP_179387400.1

2. D-alanine-D-alanine ligase (reversible) (ALAALAr), EC 6.3.2.4
   2 D-Alanine + ATP ⇌ ADP + D-Alanyl-D-alanine + H+ + Phosphate  (cytosol)
   Genes: WP_179386433.1

Genes: WP_179386433.1, WP_179386715.1, WP_179387400.1